alpinoid-C
Homo sapiens, Comparative Toxicogenomics Database, MeSH C575107

Effects on cell and tissue processes:
- alpinoid-C results in decreased cellular metabolic process, in U937 Cells (PMID 22578452)
- alpinoid-C results in decreased cellular metabolic process, in THP-1 Cells (PMID 22578452)
- alpinoid-C results in decreased cellular metabolic process, in Hep G2 Cells (PMID 22578452)
- alpinoid-C results in decreased cellular metabolic process, in Colon, Cell Line, Tumor (PMID 22578452)
